RHEA:48828: resorcinol 4-hydroxylase (NADPH)

Enzyme classification: EC 1.14.13.219, resorcinol 4-hydroxylase (NADPH)
Equation: resorcinol + NADPH + O2 + H(+) = benzene-1,2,4-triol + NADP(+) + H2O
Participants:
- resorcinol: CHEBI:27810; formula C6H6O2, charge 0; SMILES Oc1cccc(O)c1
- NADPH [NADPH(4−)]: CHEBI:57783; formula C21H26N7O17P3, charge -4; SMILES NC(=O)C1=CN([C@@H]2O[C@H](COP(=O)([O-])OP(=O)([O-])OC[C@H]3O[C@@H](n4cnc5c(N)ncnc54)[C@H](OP(=O)([O-])[O-])[C@@H]3O)[C@@H](O)[C@H]2O)C=CC1
- O2 [dioxygen]: CHEBI:15379; formula O2, charge 0; SMILES O=O
- H(+) [hydron]: CHEBI:15378; formula H, charge 1; SMILES [H+]
- benzene-1,2,4-triol: CHEBI:16971; formula C6H6O3, charge 0; SMILES Oc1ccc(O)c(O)c1
- NADP(+) [NADP(3−)]: CHEBI:58349; formula C21H25N7O17P3, charge -3; SMILES NC(=O)c1ccc[n+]([C@@H]2O[C@H](COP(=O)([O-])OP(=O)([O-])OC[C@H]3O[C@@H](n4cnc5c(N)ncnc54)[C@H](OP(=O)([O-])[O-])[C@@H]3O)[C@@H](O)[C@H]2O)c1
- H2O [water]: CHEBI:15377; formula H2O, charge 0; SMILES O
Reaction SMILES (left to right): OC1=CC=CC(O)=C1.NC(=O)C1=CN([C@@H]2O[C@H](COP(=O)([O-])OP(=O)([O-])OC[C@H]3O[C@@H](N4C=NC5=C4N=CN=C5N)[C@H](OP(=O)([O-])[O-])[C@@H]3O)[C@@H](O)[C@H]2O)C=CC1.O=O.[H+]>>OC1=CC(O)=C(O)C=C1.NC(=O)C1=CC=C[N+]([C@@H]2O[C@H](COP(=O)([O-])OP(=O)([O-])OC[C@H]3O[C@@H](N4C=NC5=C4N=CN=C5N)[C@H](OP(=O)([O-])[O-])[C@@H]3O)[C@@H](O)[C@H]2O)=C1.[H]O[H]
Status: approved, chemically balanced.
Cross-references: MetaCyc RXN-17557; KEGG R05249

Enzymes curated in Swiss-Prot (1 proteins, 1 organisms):
- Corynebacterium glutamicum (strain ATCC 13032 / DSM 20300 / JCM 1318 / BCRC 11384 / CCUG 27702 / LMG 3730 / NBRC 12168 / NCIMB 10025 / NRRL B-2784 / 534): Cgl1158, NADPH-dependent resorcinol 4-hydroxylase (Q8NR94; physiological direction left-to-right; experimental; PMID:16963551)

Literature: PMID:4146224, PMID:16963551
